ST3GAL4
Organism: Homo sapiens
Identifier: Q11206
Protein name: CMP-N-acetylneuraminate-beta-galactosamide-alpha-2,3-sialyltransferase 4

Regulation collected from pathway and interaction resources:
AR (Androgen receptor) regulates transcription of ST3GAL4 [HTRIdb; PMID 20610535]
MYC (Myc proto-oncogene protein) induces transcription of ST3GAL4 [SIGNOR, TRRUST, DoRothEA confidence D; PMID 22547830]
Binding partners, no direction known: ARHGDIA [HPRD, SPIKE; PMID 16169070]

Intercellular roles and location: ecm, extracellular, intracellular, secreted, transmembrane, transmembrane predicted